Nebivolol (USAN/INN)
KEGG drug D05127

Properties:
Formula: C22H25F2NO4
Exact mass: 405.1752
Mol weight: 405.43

Efficacy:
Antihypertensive, Vasodilator, beta1-Adrenergic receptor antagonist

Targets:
ADRB1

Pathways of the targets:
Neuroactive ligand-receptor interaction (hsa04080)
Adrenergic signaling in cardiomyocytes (hsa04261)

Metabolism:
Enzyme: CYP2D6

Class:
Cardiovascular agent
DG01466  Adrenergic receptor antagonist
DG01464  beta-Adrenergic receptor antagonist (Beta blocker)
DG01461  beta1-Adrenergic receptor antagonist
DG03231  Antihypertensive
Metabolizing enzyme substrate
DG01644  CYP2D6 substrate

Classification:
Anatomical Therapeutic Chemical (ATC) classification > C CARDIOVASCULAR SYSTEM > C07 BETA BLOCKING AGENTS > C07A BETA BLOCKING AGENTS > C07AB Beta blocking agents, selective > C07AB12 Nebivolol
Drug groups > Cardiovascular agent > DG01466  Adrenergic receptor antagonist > DG01464  beta-Adrenergic receptor antagonist (Beta blocker) > DG01461  beta1-Adrenergic receptor antagonist > DG00319  Nebivolol
Drug groups > Cardiovascular agent > DG03231  Antihypertensive > DG00319  Nebivolol
Drug groups > Metabolizing enzyme substrate > DG01644  CYP2D6 substrate > DG00319  Nebivolol
Drug classes > Cardiovascular agent > DG03231  Antihypertensive
Target-based classification of drugs > G Protein-coupled receptors > Rhodopsin family > Adrenaline > ADRB1
Drug metabolizing enzymes and transporters [br08309.html] > Drug metabolizing enzymes

Comment:
ATC code: C07AB12
Chemical structure group: DG00319
Product (DG00319): D06622<US>

Cross-references:
CAS: 118457-14-0
PubChem: 47206852
LigandBox: D05127
NIKKAJI: J33.390E
